Adenosine
Organism: Homo sapiens
Source: CellChatDB complex, pathway

Members (4):
- ADORA1, ADORA2A, ADORA2B, ADORA3